PI3K/AKT/mTOR and autophagy signal pathway
BEZ235 Increases the Sensitivity of Hepatocellular Carcinoma to Sorafenib by Inhibiting PI3K/AKT/mTOR and Inducing Autophagy. Weiya Cao, et al. Biomed Res Int. 2021;2021:5556306. PMC8079203, F8

Schematic diagram of the PI3K/AKT/mTOR and autophagy signal pathway. The combination of growth factors and receptors activates the cascade of the PI3K signaling pathway and promotes cell survival, proliferation, and migration. In cell-cycle regulation, GSK3β reduces the expression of cyclin D1, thereby inhibiting Rb phosphorylation and blocking the cell cycle. In HCC cells that have chemotherapy resistance to sorafenib, the use of sorafenib can abnormally activate PI3K/AKT/mTOR and induce insignificant autophagy. Sorafenib combined with BEZ235 targets a variety of molecules, inhibits PI3K, and enhances autophagy to inhibit cell proliferation, migration, and cell-cycle progression. Activation of caspase-9 and caspase-7 leads to cell apoptosis.

Automatic matches of the figure's words to Homo sapiens gene names (unchecked): MTOR, ATG5, MMP2, MMP9
Automatic matches of the figure's words to Mus musculus gene names (unchecked): Mtor, Atg5, Mmp2, Mmp9
